Tetrahydrofolate interconversion in Streptococcus mutans serotype c (strain ATCC 700610 / UA159)

Class: One-carbon metabolism

Member: Formate--tetrahydrofolate ligase, gene fhs (SMU_1073), UniProt Q59925, EC 6.3.4.3
  (6S)-5,6,7,8-tetrahydrofolate + formate + ATP = (6R)-10-formyltetrahydrofolate + ADP + phosphate [RHEA:20221]
  Evidence for the pathway: by sequence model
Member: Bifunctional protein FolD, gene folD (SMU_572), UniProt Q8DVC1, EC 1.5.1.5, 3.5.4.9
  (6R)-5,10-methylene-5,6,7,8-tetrahydrofolate + NADP(+) = (6R)-5,10-methenyltetrahydrofolate + NADPH [RHEA:22812]
  (6R)-5,10-methenyltetrahydrofolate + H2O = (6R)-10-formyltetrahydrofolate + H(+) [RHEA:23700]
  Evidence for the pathway: by sequence model
Member: Serine hydroxymethyltransferase, gene glyA (SMU_1082), UniProt Q8DU67, EC 2.1.2.1
  (6R)-5,10-methylene-5,6,7,8-tetrahydrofolate + glycine + H2O = (6S)-5,6,7,8-tetrahydrofolate + L-serine [RHEA:15481]
  Cofactors: pyridoxal 5'-phosphate
  Location: Cytoplasm
  Function: Catalyzes the reversible interconversion of serine and glycine with tetrahydrofolate (THF) serving as the one-carbon carrier. This reaction serves as the major source of one-carbon groups required for the biosynthesis of purines, thymidylate, methionine, and other important biomolecules. Also exhibits THF-independent aldolase activity toward beta-hydroxyamino acids, producing glycine and aldehydes, via a retro-aldol mechanism.
  Evidence for the pathway: by sequence model
